Candidate Homo sapiens genes, from OCR of the figure and alias matching: FADD, BAX, BID, ARC, XIAP

Caption: Pathways of apoptosis. Apoptosis in cardiomyocytes can be mediated by mitochondria (blue shaded area), in a pathway initiated by the release of cytochrome c into the cytosol, or through the death-receptor pathway. The net result of both these pathways is to activate caspase-3, the final effector enzyme of apoptosis. Reproduced with permission from Ref. []
Paper: Noninvasive imaging of apoptosis in cardiovascular disease. Ethan Chauncey Korngold, et al. Heart Fail Rev. ;13(2):163-173. PMC2597223, F1
Pathway figure: Pathways of apoptosis
